MNXR169578: reaction in the MetaNetX namespace

Reaction: (10R)-hydroxy-(11S,12S)-epoxy-(5Z,8Z,14Z)-eicosatrienoate + H2O = (10,11S,12R)-trihydroxy-(5Z,8Z,14Z)-eicosatrienoate
Mass and charge balanced.
Compounds:
- (10R)-hydroxy-(11S,12S)-epoxy-(5Z,8Z,14Z)-eicosatrienoate (MNXM1364171; chebi:75234), C20H31O4, charge -1, SMILES CCCCC/C=C\C[C@@H]1O[C@H]1[C@H](O)/C=C\C/C=C\CCCC(=O)[O-]
- H2O (WATER; mnx:WATER), H2O, charge 0, SMILES [H]O[H]
- (10,11S,12R)-trihydroxy-(5Z,8Z,14Z)-eicosatrienoate (MNXM728021; chebi:78099), C20H33O5, charge -1, SMILES CCCCC/C=C\C[C@@H](O)[C@H](O)C(O)/C=C\C/C=C\CCCC(=O)[O-]

The same reaction in each source database:
- Rhea 50900: 10-hydroxy-(11S,12S)-epoxy- (5Z,8Z,14Z)-eicosatrienoate + H2O = (10,11S,12R)-trihydroxy-(5Z,8Z,14Z)-eicosatrienoate
